Recon3D: Transport, extracellular (part 20 of 22)
Organism: Homo sapiens
2851 reactions and 317 genes.

2523. HMR_9643
   (Gal)3 (Glc)1 (GlcNac)1 (LFuc)2 (Cer)1 [cytosol] <=> (Gal)3 (Glc)1 (GlcNac)1 (LFuc)2 (Cer)1 [extracellular space]

2524. Blood Group Intracellular Transport
   (Gal)4 (Glc)1 (GlcNac)2 (LFuc)1 (Cer)1 [extracellular space] <=> (Gal)4 (Glc)1 (GlcNac)2 (LFuc)1 (Cer)1 [cytosol]
   Note: unknown mechanism, however these blood groups need to make it to the extracellular surface of cells NJ

2525. HMR_9646
   (Gal)4 (Glc)1 (GlcNac)2 (LFuc)1 (Cer)1 [cytosol] <=> (Gal)4 (Glc)1 (GlcNac)2 (LFuc)1 (Cer)1 [extracellular space]

2526. Histamine Uniport
   Histamine [extracellular space] <=> Histamine [cytosol]
   Genes: SLC22A3 or SLC22A2 or SLC22A2 or SLC22A5
   Evidence: PMID 12883891
   Note: SAB electrogenic, Na indepdendent & rev NJ

2527. Histamine Secretion via Secretory Vesicle (ATP Driven), EC 2.7.1.1
   H2O [cytosol] + ATP [cytosol] + Histamine [cytosol] => H+ [cytosol] + ADP [cytosol] + Orthophosphate [cytosol] + Histamine [extracellular space]
   Genes: SLC18A1 or SLC18A2
   Evidence: PMID 12827358, 15383652
   Note: SAB This reaction represents the ATP driven secretion of hista from the cell.  It leaves out the vesicle because that is not a compartment.  ATP:H ratio is assumed as 1:3 for vacuolar ATPase and substrate:h ratio is 1:2.  This gives a 3:2 ratio for substrate:ATP

2528. Fatty Acid Transport via Diffusion
   Alpha-Linolenate [extracellular space] <=> Alpha-Linolenate [cytosol]
   Genes: SLC27A5
   Evidence: PMID 11788354, 12864740

2529. ATP-Binding Cassette (ABC) Tcdb:3.A.1.211.1
   H2O [cytosol] + ATP [cytosol] + Alpha-Linolenate [cytosol] => H+ [cytosol] + ADP [cytosol] + Orthophosphate [cytosol] + Alpha-Linolenate [extracellular space]
   Genes: ABCA1
   Evidence: PMID 16858612

2530. Fatty Acid Transport via Diffusion
   Gamma-Linolenate [extracellular space] <=> Gamma-Linolenate [cytosol]
   Genes: SLC27A5
   Evidence: PMID 11788354, 12864740

2531. ATP-Binding Cassette (ABC) Tcdb:3.A.1.211.1
   H2O [cytosol] + ATP [cytosol] + Gamma-Linolenate [cytosol] => H+ [cytosol] + ADP [cytosol] + Orthophosphate [cytosol] + Gamma-Linolenate [extracellular space]
   Genes: ABCA1
   Evidence: PMID 16858612

2532. Metanephrine Secretion via Secretory Vesicle (ATP Driven), EC 1.1.1.37
   H2O [cytosol] + ATP [cytosol] + Metanephrine [cytosol] => H+ [cytosol] + ADP [cytosol] + Orthophosphate [cytosol] + Metanephrine [extracellular space]
   Note: metanephrine vesicular, ATP dependent transport - no strict evidence for this mode, added by analogy to adrnl vesicular transport reaction (both catechols that must be secreted out of the cell). NJ

2533. Transport of Metanephrine
   Metanephrine [extracellular space] <=> Metanephrine [cytosol]
   Evidence: PMID 24870542
   Note: curation of Harvey. Addition of new rxns to Recon for enabling accurate whole-body physiology. Genes/proteins for the metabolic reactions occurance in the respective organ come from Human proteome data by Kim et al. Corresponding metabolites needed to be mentioned with transport reactions.

2534. Uptake of Nicotinic Acid
   Nicotinate [extracellular space] => Nicotinate [cytosol]

2535. Release of Nicotinate at the Basolateral Surface
   Nicotinate [cytosol] => Nicotinate [extracellular space]
   Evidence: PMID 21749321
   Note: diffusion process. Hypothetically created. Nothing much is known about nicain exit from the enterocytes.

2536. Transport of Nicotinate
   H+ [extracellular space] + Nicotinate [extracellular space] => H+ [cytosol] + Nicotinate [cytosol]
   Genes: SLC22A13
   Evidence: PMID 18411268, 15728713, 21749321
   Note: nicotinate is essential for life expansion, needs to be re-absorbed. Can be either obtainedfrom diet, from tryptophan or breakdown of proteins. Low pH is required for an efficient uptake. The orphan transporter is highly operative in PCT og kidneys. Some authors have also suggested involvement of SLC5A8 in niacin uptake when niacin is administered at high pharmacological doses (PMID: 21749321).

2537. Nicotinate Transport by Smct1
   Sodium [extracellular space] + Nicotinate [extracellular space] <=> Sodium [cytosol] + Nicotinate [cytosol]
   Genes: SLC5A8

2538. Uptake of Nicotinamide Acid
   Nicotinamide [extracellular space] => Nicotinamide [cytosol]
   Evidence: PMID 12069599, 1463467
   Note: SAB mechanism copied from nac--not certain

2539. Release of Nicotinamide at the Basolateral Surface
   Nicotinamide [cytosol] => Nicotinamide [extracellular space]
   Evidence: PMID 21749321
   Note: diffusion process. Hypothetically created. Nothing much is known about nicain exit from the enterocytes.

2540. Transport of Nitric Oxide (Diffusion)
   Nitric Oxide [extracellular space] <=> Nitric Oxide [cytosol]
   Note: IT (06-16-04)

2541. Transport of Nitric Oxide
   Nitric Oxide [cytosol] <=> Nitric Oxide [extracellular space]

2542. Transport of Norepinephrine  via Sodium Symport (1:2), Reversible
   2 Sodium [extracellular space] + Norepinephrine [extracellular space] <=> 2 Sodium [cytosol] + Norepinephrine [cytosol]
   Genes: SLC6A2 or SLC6A3
   Evidence: PMID 12719981

2543. Transport of Norepinephrine via Uniport
   Norepinephrine [extracellular space] <=> Norepinephrine [cytosol]
   Genes: SLC22A3 or SLC22A2 or SLC22A2 or SLC22A1
   Evidence: PMID 12883891
   Note: SAB electrogenic, Na indepdendent & rev NJ

2544. Secretion of Noradrenaline  via Secretory Vesicle (ATP Driven), EC 2.7.7.18
   H2O [cytosol] + ATP [cytosol] + Norepinephrine [cytosol] => H+ [cytosol] + ADP [cytosol] + Orthophosphate [cytosol] + Norepinephrine [extracellular space]
   Genes: SLC18A1 or SLC18A2
   Evidence: PMID 12827358, 15383652
   Note: SAB This reaction represents the ATP driven secretion of nrpphr from the cell.  It leaves out the vesicle because that is not a compartment.  ATP:H ratio is assumed as 1:3 for vacuolar ATPase and substrate:h ratio is 1:2.  This gives a 3:2 ratio for substrate:ATP

2545. HMR 9615
   Sodium [extracellular space] + Norepinephrine [extracellular space] => Sodium [cytosol] + Norepinephrine [cytosol]
   Genes: SLC6A2 or SLC6A3

2546. Phosphatidylethanolamine Flippase, EC 3.6.3.1
   H2O [cytosol] + ATP [cytosol] + Phosphatidylethanolamine [extracellular space] => H+ [cytosol] + ADP [cytosol] + Orthophosphate [cytosol] + Phosphatidylethanolamine [cytosol]
   Genes: ATP8A1 or ATP10A or ABCB4
   Evidence: PMID 10198212, 10856717, 11353404
   Note: See PMID: 10856717 - flippase activity NJ

2547. Phosphatidylethanolamine Transport
   Phosphatidylethanolamine [extracellular space] <=> Phosphatidylethanolamine [cytosol]
   Evidence: PMID 11591435, 12814641, 15599942, 1679347, 7487879, 8188243

2548. HMR 0469
   H2O [cytosol] + ATP [cytosol] + Phosphatidylethanolamine [cytosol] => H+ [cytosol] + ADP [cytosol] + Orthophosphate [cytosol] + Phosphatidylethanolamine [extracellular space]
   Evidence: PMID 12663868, 16622704, 17404808

2549. Phosphatidylglycerol Transport
   Phosphatidylglycerol [extracellular space] <=> Phosphatidylglycerol [cytosol]
   Evidence: PMID 2164460, 6290284

2550. Phosphatidylglycerol Transport by ABCa3
   H2O [cytosol] + ATP [cytosol] + Phosphatidylglycerol [cytosol] => H+ [cytosol] + ADP [cytosol] + Orthophosphate [cytosol] + Phosphatidylglycerol [extracellular space]
   Genes: ABCA3

2551. Transport of Phylloquinone, EC 2.7.8.11
   H2O [cytosol] + ATP [cytosol] + Phylloquinone [extracellular space] => H+ [cytosol] + ADP [cytosol] + Orthophosphate [cytosol] + Phylloquinone [cytosol]

2552. Transport of Vitamin K into Lymph
   Phylloquinone [cytosol] => Phylloquinone [extracellular space]
   Evidence: PMID 18841274
   Note: vit K release into lymph via chylomicrons

2553. D-Proline Reversible Transport via Proton Symport
   H+ [extracellular space] + D-Proline [extracellular space] <=> H+ [cytosol] + D-Proline [cytosol]
   Genes: SLC36A1
   Evidence: PMID 11390972, 11959859
   Note: NCD SAB D form

2554. D-Proline Transport, Extracellular
   D-Proline [cytosol] <=> D-Proline [extracellular space]
   Note: added during gap-filling. Diffusion into the blood is assumed.

2555. Phosphatidylserine Flippase
   H2O [cytosol] + ATP [cytosol] + Phosphatidylserine [extracellular space] => H+ [cytosol] + ADP [cytosol] + Orthophosphate [cytosol] + Phosphatidylserine [cytosol]
   Genes: ATP8A1 or ATP10A
   Evidence: PMID 10198212, 10856717, 11353404
   Note: See PMID: 10856717 - flippase activity NJ

2556. Transport of Phosphatidylserine
   Phosphatidylserine [extracellular space] <=> Phosphatidylserine [cytosol]

2557. Phosphatidylserine Transport by ABCa1
   H2O [cytosol] + ATP [cytosol] + Phosphatidylserine [cytosol] => H+ [cytosol] + ADP [cytosol] + Orthophosphate [cytosol] + Phosphatidylserine [extracellular space]
   Genes: ABCA1

2558. Fatty Acid Transport via Diffusion
   Pentadecanoic Acid [extracellular space] <=> Pentadecanoic Acid [cytosol]

2559. HMR 0215
   H2O [cytosol] + ATP [cytosol] + Pentadecanoic Acid [cytosol] => H+ [cytosol] + ADP [cytosol] + Orthophosphate [cytosol] + Pentadecanoic Acid [extracellular space]
   Genes: ABCA1

2560. Rtotal Transport
   R Total [extracellular space] <=> R Total [cytosol]
   Evidence: PMID 14598172

2561. Fatty Acid Transport via Diffusion
   Stearidonic Acid C18:4, N-3 [extracellular space] <=> Stearidonic Acid C18:4, N-3 [cytosol]
   Evidence: PMID 11788354, 12864740

2562. ATP-Binding Cassette (ABC) Tcdb:3.A.1.211.1, EC 1.3.3.6
   H2O [cytosol] + ATP [cytosol] + Stearidonic Acid C18:4, N-3 [cytosol] => H+ [cytosol] + ADP [cytosol] + Orthophosphate [cytosol] + Stearidonic Acid C18:4, N-3 [extracellular space]
   Genes: ABCA1
   Evidence: PMID 16858612

2563. Fatty Acid Transport via Diffusion
   6Z,9Z,12Z,15Z,18Z,21Z-Tetracosahexaenoic Acid [extracellular space] <=> 6Z,9Z,12Z,15Z,18Z,21Z-Tetracosahexaenoic Acid [cytosol]
   Evidence: PMID 11788354, 12864740

2564. HMR 0375
   H2O [cytosol] + ATP [cytosol] + 6Z,9Z,12Z,15Z,18Z,21Z-Tetracosahexaenoic Acid [cytosol] => H+ [cytosol] + ADP [cytosol] + Orthophosphate [cytosol] + 6Z,9Z,12Z,15Z,18Z,21Z-Tetracosahexaenoic Acid [extracellular space]
   Genes: ABCA1

2565. Fatty Acid Transport via Diffusion
   9Z,12Z,15Z,18Z,21Z-Tetracosapentaenoic Acid [extracellular space] <=> 9Z,12Z,15Z,18Z,21Z-Tetracosapentaenoic Acid [cytosol]
   Evidence: PMID 11788354, 12864740

2566. HMR 0371
   H2O [cytosol] + ATP [cytosol] + 9Z,12Z,15Z,18Z,21Z-Tetracosapentaenoic Acid [cytosol] => H+ [cytosol] + ADP [cytosol] + Orthophosphate [cytosol] + 9Z,12Z,15Z,18Z,21Z-Tetracosapentaenoic Acid [extracellular space]
   Genes: ABCA1

2567. Fatty Acid Transport via Diffusion
   6Z,9Z,12Z,15Z,18Z-Tetracosapentaenoic Acid [extracellular space] <=> 6Z,9Z,12Z,15Z,18Z-Tetracosapentaenoic Acid [cytosol]
   Evidence: PMID 11788354, 12864740

2568. HMR 0423
   H2O [cytosol] + ATP [cytosol] + 6Z,9Z,12Z,15Z,18Z-Tetracosapentaenoic Acid [cytosol] => H+ [cytosol] + ADP [cytosol] + Orthophosphate [cytosol] + 6Z,9Z,12Z,15Z,18Z-Tetracosapentaenoic Acid [extracellular space]
   Genes: ABCA1

2569. Fatty Acid Transport via Diffusion
   9Z,12Z,15Z,18Z-Tetracosatetraenoic Acid [extracellular space] <=> 9Z,12Z,15Z,18Z-Tetracosatetraenoic Acid [cytosol]
   Evidence: PMID 11788354, 12864740

2570. HMR 0419
   H2O [cytosol] + ATP [cytosol] + 9Z,12Z,15Z,18Z-Tetracosatetraenoic Acid [cytosol] => H+ [cytosol] + ADP [cytosol] + Orthophosphate [cytosol] + 9Z,12Z,15Z,18Z-Tetracosatetraenoic Acid [extracellular space]
   Genes: ABCA1

2571. Thymidine Transport in via Sodium Symport
   Sodium [extracellular space] + Thymidine [extracellular space] => Sodium [cytosol] + Thymidine [cytosol]
   Genes: SLC28A1 or SLC28A1 or SLC28A3
   Evidence: PMID 12856181

2572. Transport of Thymidine
   Thymidine [cytosol] <=> Thymidine [extracellular space]
   Genes: SLC29A2 or SLC29A1

2573. Thymd Transport
   Thymidine [extracellular space] => Thymidine [cytosol]
   Genes: SLC29A2 or SLC29A1
   Evidence: PMID 10722669, 12838422, 9693094

2574. Thymidine Transport in via Proton Symport Reversible
   H+ [extracellular space] + Thymidine [extracellular space] <=> H+ [cytosol] + Thymidine [cytosol]
   Genes: SLC28A3

2575. Thymidine Transport (1:2 Na/Thymd Symport)
   2 Sodium [extracellular space] + Thymidine [extracellular space] => 2 Sodium [cytosol] + Thymidine [cytosol]
   Genes: SLC28A3

2576. Fatty Acid Transport via Diffusion
   Timnodonic Acid C20:5, N-3 [extracellular space] <=> Timnodonic Acid C20:5, N-3 [cytosol]
   Evidence: PMID 11788354, 12864740

2577. HMR 0363
   H2O [cytosol] + ATP [cytosol] + Timnodonic Acid C20:5, N-3 [cytosol] => H+ [cytosol] + ADP [cytosol] + Orthophosphate [cytosol] + Timnodonic Acid C20:5, N-3 [extracellular space]
   Genes: ABCA1

2578. Tetradecanoate (Transport)
   Tetradecanoic Acid [extracellular space] <=> Tetradecanoic Acid [cytosol]
   Genes: SLC27A2
   Evidence: PMID 10811962, 11161786

2579. ATP-Binding Cassette (ABC) Tcdb:3.A.1.211.1, EC 2.3.1.86
   H2O [cytosol] + ATP [cytosol] + Tetradecanoic Acid [cytosol] => H+ [cytosol] + ADP [cytosol] + Orthophosphate [cytosol] + Tetradecanoic Acid [extracellular space]
   Genes: ABCA1
   Evidence: PMID 16858612

2580. Uptake of Hexadecanoate
   ATP [cytosol] + CoA [cytosol] + Tetradecanoic Acid [extracellular space] => AMP [cytosol] + Diphosphate [cytosol] + Myristoyl Coenzyme A [cytosol]
   Evidence: PMID 10518211, 20086080, 12856180

2581. Fatty Acid Transport via Diffusion
   Vaccenic Acid [extracellular space] <=> Vaccenic Acid [cytosol]
   Evidence: PMID 11788354, 12864740

2582. HMR 0261
   H2O [cytosol] + ATP [cytosol] + Vaccenic Acid [cytosol] => H+ [cytosol] + ADP [cytosol] + Orthophosphate [cytosol] + Vaccenic Acid [extracellular space]
   Genes: ABCA1

2583. Vitamin D3 Release
   Calciol [cytosol] => Calciol [extracellular space]
   Note: I am not sure how vitamin D3 is released from Skin cells based on Vitamins, G.F.M. Ball,2004, Blackwell publishing, 1st ed (book) pg.193 IT

2584. Vitamin D3 Uptake
   Calciol [extracellular space] => Calciol [cytosol]
   Genes: GOT2 or CD36
   Note: I am not sure how vitamin D3 is taken up  from peripheral cells based on Vitamins, G.F.M. Ball,2004, Blackwell publishing, 1st ed (book) pg.193 IT

2585. Cholesterol Ester Transporter
   Cholesterol Ester [extracellular space] <=> Cholesterol Ester [cytosol]
   Evidence: PMID 12840657

2586. Transport of Cholesterol Ester
   Cholesterol Ester [cytosol] => Cholesterol Ester [extracellular space]
   Note: transported in chylomicrons into lymph

2587. Hydrolysis of Cholesterol Ester by Cholesterol Esterase, EC 3.1.1.13
   H2O + Cholesterol Ester => H+ + Cholesterol + R Total  (extracellular space)
   Genes: LIPA

2588. Uptake of Rtotal
   ATP [cytosol] + CoA [cytosol] + R Total [extracellular space] => AMP [cytosol] + Diphosphate [cytosol] + R Total Coenzyme A [cytosol]
   Genes: SLC27A4
   Evidence: PMID 10518211, 20086080, 12856180
   Note: major intestinal fatty acid transport protein, may also act in co-ordination with acyl co-A synthetase. The transport is ATP driven, further the transporter itself has fatty acid activating enzymic properties (PMID: 12856180).

2589. HMR 0019
   Cholesterol Ester [extracellular space] => Cholesterol Ester [lysosome]
   Genes: SCARB1

2590. Vesicular Transport
   Apoa1 [cytosol] => Apoa1 [extracellular space]
   Evidence: PMID 15976321, 16680030

2591. Transport of Apoa, Extracellular
   Apoa1 [extracellular space] => Apoa1 [cytosol]
   Note: no evidence found for specific transporter, lipiportein metabolism

2592. Active Transport
   Spermidine [cytosol] <=> Spermidine [extracellular space]
   Evidence: PMID 1526979

2593. Transport of Spermidine
   Spermidine [extracellular space] <=> Spermidine [cytosol]

2594. Zinc (Zn2+)-Iron (Fe2+) Permease (Zip), Tcdb:2.A.55.2.3
   H+ [extracellular space] + Zinc [extracellular space] => H+ [cytosol] + Zinc [cytosol]
   Genes: SLC11A1
   Evidence: PMID 14530970

2595. Cation Diffusion Facilitator (Cdf) Tcdb:2.A.4.2.3
   Zinc [cytosol] => Zinc [extracellular space]
   Genes: SLC30A1
   Evidence: PMID 12748859

2596. Release of B12 by SIMPle Diffusion
   Adenosylcobalamin [cytosol] => Adenosylcobalamin [extracellular space]
   Note: binds to transcobalamin II within the enterocyte before relase into the portal blood.

2597. Transport of Adenosylcobalamin into the Intestine
   Adenosylcobalamin [extracellular space] => Adenosylcobalamin [cytosol]
   Genes: CBLIF and CUBN and AMN
   Note: Cobalamin binds intrinsic factor and then the complex binds cubilin and amnionless (that serve as anchors for the receptor). Even though megalin (MAG) and receptor-associated protein (RAP) can interact with CUB, the precise role if any, of these proteins in CUB-mediated absorption of IF-Cbl has not been determined (PMCID: PMC2809139). absorption of cobalamin can also occur by simple diffusion along the entire small intestine, this accounts for 1-3% of the dieatry vitamin, however significant role under pharmacological doses (G.F.M. Ball (2006) Vitamins their role in the human body, Blackwell p

2598. Transport of Glycylproline by the Apical Pept1 Amino Acid Transporters
   H+ [extracellular space] + Glycylproline [extracellular space] => H+ [cytosol] + Glycylproline [cytosol]
   Genes: SLC15A1
   Evidence: PMID 7858848, 14965252, 14977407, 10330047
   Note: PEPT1 appears to transport all di- and tri- peptides across the brush border of the intestinal cells (Sareen S. Gropper, Jack L. Smith, James L. Groff (2009) Advanced nutrition and human metabolism, Wadsworth cengage learning, 5th edition, page 193). PEPT1 is expressed highly in intestinal cells where as PEPT2 is localized to renal cells (PMID: 10330047).

2599. Transport of Glycylproline
   Glycylproline [cytosol] <=> Glycylproline [extracellular space]
   Evidence: PMID 24870542
   Note: curation of Harvey. Addition of new rxns to Recon for enabling accurate whole-body physiology. Genes/proteins for the metabolic reactions occurance in the respective organ come from Human proteome data by Kim et al. Corresponding metabolites needed to be mentioned with transport reactions.

2600. Transport of Leucylleucine by the Apical Pept1 Amino Acid Transporters
   H+ [extracellular space] + Leucylleucine [extracellular space] => H+ [cytosol] + Leucylleucine [cytosol]
   Genes: SLC15A1
   Evidence: PMID 7858848, 14965252, 14977407, 10330047
   Note: PEPT1 appears to transport all di- and tri- peptides across the brush border of the intestinal cells (Sareen S. Gropper, Jack L. Smith, James L. Groff (2009) Advanced nutrition and human metabolism, Wadsworth cengage learning, 5th edition, page 193). PEPT1 is expressed highly in intestinal cells where as PEPT2 is localized to renal cells (PMID: 10330047).

2601. Transport of Leucylleucine, Reversible
   Leucylleucine [cytosol] <=> Leucylleucine [extracellular space]
   Evidence: PMID 24870542
   Note: curation of Harvey. Addition of new rxns to Recon for enabling accurate whole-body physiology. Genes/proteins for the metabolic reactions occurance in the respective organ come from Human proteome data by Kim et al. Corresponding metabolites needed to be mentioned with transport reactions.

2602. Transport of Prolylglycine by the Apical Pept1 Amino Acid Transporters
   H+ [extracellular space] + L-Prolinylglycine [extracellular space] => H+ [cytosol] + L-Prolinylglycine [cytosol]
   Genes: SLC15A1
   Evidence: PMID 7858848, 14965252, 14977407, 10330047
   Note: PEPT1 appears to transport all di- and tri- peptides across the brush border of the intestinal cells (Sareen S. Gropper, Jack L. Smith, James L. Groff (2009) Advanced nutrition and human metabolism, Wadsworth cengage learning, 5th edition, page 193). PEPT1 is expressed highly in intestinal cells where as PEPT2 is localized to renal cells (PMID: 10330047).

2603. Transport of Prolylglycine
   L-Prolinylglycine [cytosol] <=> L-Prolinylglycine [extracellular space]
   Evidence: PMID 24870542
   Note: curation of Harvey. Addition of new rxns to Recon for enabling accurate whole-body physiology. Genes/proteins for the metabolic reactions occurance in the respective organ come from Human proteome data by Kim et al. Corresponding metabolites needed to be mentioned with transport reactions.

2604. Transport of Sorbitol (Diffusion)
   D-Sorbitol [extracellular space] => D-Sorbitol [cytosol]
   Evidence: PMID 20522896

2605. D-Sorbitol Transport, Extracellular
   D-Sorbitol [cytosol] <=> D-Sorbitol [extracellular space]
   Note: added during gap-filling. Diffusion into the blood is assumed.

2606. Transport of Thiamine
   H2O [cytosol] + ATP [cytosol] + Thiamin [cytosol] => H+ [cytosol] + ADP [cytosol] + Orthophosphate [cytosol] + Thiamin [extracellular space]
   Evidence: PMID 10964259, 8254515, 12645798
   Note: thiamine exit from the enterocytes, depends on sodium and energy mediated by Na/K ATPase. Thiamine exit is directly coupled to ATP hydrolysis (PMID: 12645798).

2607. Thiamine Transprot (Passive - Red Blood Cell)
   Thiamin [extracellular space] <=> Thiamin [cytosol]
   Evidence: PMID 21749716
   Note: taken from RBC model

2608. Thiamine Transport in via Proton Antiport
   H+ [cytosol] + Thiamin [extracellular space] <=> H+ [extracellular space] + Thiamin [cytosol]
   Genes: SLC19A3 or SLC19A2

2609. Efflux of Alpha-Tocopherol into the Lyphatics in Chylomicrons
   H2O [cytosol] + ATP [cytosol] + (+)-Alpha-Tocopherol [cytosol] => H+ [cytosol] + ADP [cytosol] + Orthophosphate [cytosol] + (+)-Alpha-Tocopherol [extracellular space]
   Genes: ABCA1
   Evidence: PMID 15213020, 17320165
   Note: ATP binding cassete required for efflux of the vitamin E into the lymph form the enterocytes.

2610. Vitamin E Transport by Scarb1
   (+)-Alpha-Tocopherol [extracellular space] => (+)-Alpha-Tocopherol [cytosol]
   Genes: SCARB1 and NPC1L1

2611. Difussion of Glycerol Accross the Brush Border Membrane
   Glycerol [extracellular space] <=> Glycerol [cytosol]

2612. Water And Glycerol Transport by Aqp
   H2O [extracellular space] + Glycerol [extracellular space] <=> H2O [cytosol] + Glycerol [cytosol]
   Genes: AQP3 or AQP7 or AQP9 or AQP10

2613. Glycerol Transport via Channel
   Glycerol [cytosol] <=> Glycerol [extracellular space]
   Evidence: PMID 9405233

2614. Release of Heme into the Blood
   Protoheme [cytosol] => Protoheme [extracellular space]
   Genes: SLC46A1 or FLVCR1
   Evidence: PMID 16865768
   Note: feline leukemia virus subgroup receptor c is responsible for heme transport into the protal blood.

2615. Heme Transport
   Protoheme [extracellular space] => Protoheme [cytosol]
   Genes: SLC46A1 or LRP1
   Evidence: PMID 16143108

2616. Heme Transport by ABCg2
   H2O [cytosol] + ATP [cytosol] + Protoheme [cytosol] => H+ [cytosol] + ADP [cytosol] + Orthophosphate [cytosol] + Protoheme [extracellular space]
   Genes: ABCG2

2617. Vitamin Transport by ABCa4
   H2O [cytosol] + ATP [cytosol] + Retinal [extracellular space] => H+ [cytosol] + ADP [cytosol] + Orthophosphate [cytosol] + Retinal [cytosol]
   Genes: ABCA4

2618. Transport of Retinal
   Retinal [cytosol] <=> Retinal [extracellular space]
   Evidence: PMID 24870542
   Note: curation of Harvey. Addition of new rxns to Recon for enabling accurate whole-body physiology. Genes/proteins for the metabolic reactions occurance in the respective organ come from Human proteome data by Kim et al. Corresponding metabolites needed to be mentioned with transport reactions.

2619. Transport of O-Acetylcarnitine
   Sodium [cytosol] + O-Acetylcarnitine [cytosol] <=> Sodium [extracellular space] + O-Acetylcarnitine [extracellular space]
   Genes: SLC22A5

2620. Transport of Acetyl Carnitine
   O-Acetylcarnitine [extracellular space] <=> O-Acetylcarnitine [cytosol]
   Note: Added during debugging the metabolomic data sets, to enable their uptake by kidney only, and not other organs.

2621. Transport of O-Propanoylcarnitine
   Sodium [cytosol] + O-Propanoylcarnitine [cytosol] => Sodium [extracellular space] + O-Propanoylcarnitine [extracellular space]
   Genes: SLC22A5

2622. Transport of O-Propanoylcarnitine, Sodium Symport
   O-Propanoylcarnitine [cytosol] <=> O-Propanoylcarnitine [extracellular space]
   Note: acylarnitine transport by diffusion

2623. Transport of O-Propanoylcarnitine
   O-Propanoylcarnitine [extracellular space] <=> O-Propanoylcarnitine [cytosol]
   Note: Added during debugging the metabolomic data sets, to enable their uptake by kidney only, and not other organs.

2624. Transport of 6Z,9Z-Octadecadienoylcarnitine
   Sodium [cytosol] + 6Z,9Z-Octadecadienoylcarnitine [cytosol] => Sodium [extracellular space] + 6Z,9Z-Octadecadienoylcarnitine [extracellular space]
   Genes: SLC22A5

2625. Transport of 6Z,9Z-Octadecadienoylcarnitine
   6Z,9Z-Octadecadienoylcarnitine [extracellular space] <=> 6Z,9Z-Octadecadienoylcarnitine [cytosol]
   Note: Added during debugging the metabolomic data sets, to enable their uptake by kidney only, and not other organs.

2626. Transport of L-Oleoylcarnitine
   Sodium [cytosol] + L-Oleoylcarnitine [cytosol] => Sodium [extracellular space] + L-Oleoylcarnitine [extracellular space]
   Genes: SLC22A5

2627. Transport of L-Oleoylcarnitine
   L-Oleoylcarnitine [extracellular space] <=> L-Oleoylcarnitine [cytosol]
   Note: Added during debugging the metabolomic data sets, to enable their uptake by kidney only, and not other organs.

2628. Transport of O-Octadecanoyl-R-Carnitine
   Sodium [cytosol] + O-Octadecanoyl-R-Carnitine [cytosol] => Sodium [extracellular space] + O-Octadecanoyl-R-Carnitine [extracellular space]
   Genes: SLC22A5

2629. Transport of O-Octadecanoyl-R-Carnitine
   O-Octadecanoyl-R-Carnitine [extracellular space] <=> O-Octadecanoyl-R-Carnitine [cytosol]
   Note: Added during debugging the metabolomic data sets, to enable their uptake by kidney only, and not other organs.

2630. Transport of L-Palmitoylcarnitine
   Sodium [cytosol] + L-Palmitoylcarnitine [cytosol] => Sodium [extracellular space] + L-Palmitoylcarnitine [extracellular space]
   Genes: SLC22A5

2631. Transport of L-Palmitoylcarnitine
   L-Palmitoylcarnitine [extracellular space] <=> L-Palmitoylcarnitine [cytosol]
   Note: Added during debugging the metabolomic data sets, to enable their uptake by kidney only, and not other organs.

2632. Transport of Palmitoleoyl-Carnitine
   Sodium [cytosol] + Palmitoleoyl-Carnitine [cytosol] => Sodium [extracellular space] + Palmitoleoyl-Carnitine [extracellular space]
   Genes: SLC22A5

2633. Transport of Palmitoleoyl-Carnitine
   Palmitoleoyl-Carnitine [extracellular space] <=> Palmitoleoyl-Carnitine [cytosol]
   Note: Added during debugging the metabolomic data sets, to enable their uptake by kidney only, and not other organs.

2634. Transport of Elaidic Carnitine, Sodium Symport
   Sodium [cytosol] + Elaidic carnitine [cytosol] <=> Sodium [extracellular space] + Elaidic carnitine [extracellular space]
   Note: sodium symport of acylcarnitine

2635. Transport of Elaidic Carnitine by Diffusion
   Elaidic carnitine [cytosol] <=> Elaidic carnitine [extracellular space]

2636. Transport of Elaidic Carnitine
   Elaidic carnitine [extracellular space] <=> Elaidic carnitine [cytosol]
   Note: Added during debugging the metabolomic data sets, to enable their uptake by kidney only, and not other organs.

2637. Transport of Linoleyl Carnitine, Sodium Symport
   Sodium [cytosol] + Linoleyl Carnitine [cytosol] <=> Sodium [extracellular space] + Linoleyl Carnitine [extracellular space]
   Note: acylarnitine transport by sodium symport

2638. Transport of Linoleyl Carnitine, Diffusion
   Linoleyl Carnitine [cytosol] <=> Linoleyl Carnitine [extracellular space]

2639. Transport of Linoleyl Carnitine
   Linoleyl Carnitine [extracellular space] <=> Linoleyl Carnitine [cytosol]
   Note: Added during debugging the metabolomic data sets, to enable their uptake by kidney only, and not other organs.

2640. Transport of Tetradecanoyl Carnitine, Sodium Symport
   Sodium [cytosol] + Tetradecenoylcarnitine(5) [cytosol] <=> Sodium [extracellular space] + Tetradecenoylcarnitine(5) [extracellular space]
   Note: acylarnitine transport by sodium symport

2641. Transport of Tetradecanoyl Carnitine
   Tetradecenoylcarnitine(5) [extracellular space] <=> Tetradecenoylcarnitine(5) [cytosol]
   Note: Added during debugging the metabolomic data sets, to enable their uptake by kidney only, and not other organs.

2642. Transport of 12-Hydroperoxyeicosa-5, 8, 10, 14-Tetraenoate, by FATP, EC 3.1.1.4
   H2O [cytosol] + ATP [cytosol] + 12-Hydroperoxyeicosa-5,8,10,14-tetraenoate [cytosol] => H+ [cytosol] + ADP [cytosol] + Orthophosphate [cytosol] + 12-Hydroperoxyeicosa-5,8,10,14-tetraenoate [extracellular space]
   Evidence: PMID 9831619, 5555776, 23104810
   Note: long chain transport requires ATP. We surmised that E. coli already possesses the ability to secrete FFA via native drug efflux pumps or other transport machinery and sought to identify the genes responsible in this study such that they could be overexpressed to allow improved production of FFA.

2643. Transport of 12-Hydroperoxyeicosa-5, 8, 10, 14-Tetraenoate, by Diffusion
   12-Hydroperoxyeicosa-5,8,10,14-tetraenoate [extracellular space] => 12-Hydroperoxyeicosa-5,8,10,14-tetraenoate [cytosol]
   Evidence: PMID 17494091, 17164132, 8593700

2644. Transport of 15(S)-HPETE, Active Transport, EC 3.1.1.4
   H2O [cytosol] + ATP [cytosol] + 15S-Hydroperoxyeicosatetraenoate [cytosol] => H+ [cytosol] + ADP [cytosol] + Orthophosphate [cytosol] + 15S-Hydroperoxyeicosatetraenoate [extracellular space]
   Evidence: PMID 23104810
   Note: Energy required for efflux of long chain fatty acids. We surmised that E. coli already possesses the ability to secrete FFA via native drug efflux pumps or other transport machinery and sought to identify the genes responsible in this study such that they could be overexpressed to allow improved production of FFA.

2645. Transport of 15(S)-HPETE, Diffusion
   15S-Hydroperoxyeicosatetraenoate [extracellular space] => 15S-Hydroperoxyeicosatetraenoate [cytosol]
   Evidence: PMID 17494091, 17164132, 8593700

2646. Transport of 5-Amino-4-Oxopentanoate, Proton Symport
   2 H+ [cytosol] + 5-Amino-4-Oxopentanoate [cytosol] <=> 2 H+ [extracellular space] + 5-Amino-4-Oxopentanoate [extracellular space]
   Evidence: PMID 11752223

2647. 5-Aminolevulinate Transport in via Proton Symport
   H+ [extracellular space] + 5-Amino-4-Oxopentanoate [extracellular space] => H+ [cytosol] + 5-Amino-4-Oxopentanoate [cytosol]
   Evidence: PMID 21749716
   Note: taken from RBC model

2648. Transport of 11, 12-EET, FATP
   H2O [cytosol] + ATP [cytosol] + 11,12-Epoxyeicosatrienoic Acid [cytosol] => H+ [cytosol] + ADP [cytosol] + Orthophosphate [cytosol] + 11,12-Epoxyeicosatrienoic Acid [extracellular space]
   Evidence: PMID 23104810
   Note: Energy involved in long chain fatty acid efflux. We surmised that E. coli already possesses the ability to secrete FFA via native drug efflux pumps or other transport machinery and sought to identify the genes responsible in this study such that they could be overexpressed to allow improved production of FFA.

2649. Transport of 11, 12-EET, Diffusion
   11,12-Epoxyeicosatrienoic Acid [extracellular space] => 11,12-Epoxyeicosatrienoic Acid [cytosol]
   Evidence: PMID 17494091, 17164132, 8593700

2650. Transport of 14, 15-EET, Active Transport
   H2O [cytosol] + ATP [cytosol] + 14,15-Epoxy-5,8,11-Eicosatrienoic Acid [cytosol] => H+ [cytosol] + ADP [cytosol] + Orthophosphate [cytosol] + 14,15-Epoxy-5,8,11-Eicosatrienoic Acid [extracellular space]
   Evidence: PMID 9831619, 5555776, 23104810
   Note: Energy required for efflux of long chain fatty acids. We surmised that E. coli already possesses the ability to secrete FFA via native drug efflux pumps or other transport machinery and sought to identify the genes responsible in this study such that they could be overexpressed to allow improved production of FFA.

2651. Transport of 14, 15-EET, Diffusion
   14,15-Epoxy-5,8,11-Eicosatrienoic Acid [extracellular space] => 14,15-Epoxy-5,8,11-Eicosatrienoic Acid [cytosol]
   Evidence: PMID 17494091, 17164132, 8593700

2652. Transport of 12S-HHT, FATP
   H2O [cytosol] + ATP [cytosol] + (12S)-12-hydroxyheptadeca-5,8,10-trienoic acid (12S-HHT) [cytosol] => H+ [cytosol] + ADP [cytosol] + Orthophosphate [cytosol] + (12S)-12-hydroxyheptadeca-5,8,10-trienoic acid (12S-HHT) [extracellular space]
   Evidence: PMID 24653705, 9831619, 5555776, 23104810
   Note: Energy required for efflux of long chain fatty acids. We surmised that E. coli already possesses the ability to secrete FFA via native drug efflux pumps or other transport machinery and sought to identify the genes responsible in this study such that they could be overexpressed to allow improved production of FFA.

2653. Transport of 12S-HHT by Diffusion
   (12S)-12-hydroxyheptadeca-5,8,10-trienoic acid (12S-HHT) [extracellular space] => (12S)-12-hydroxyheptadeca-5,8,10-trienoic acid (12S-HHT) [cytosol]
   Evidence: PMID 17494091, 17164132, 8593700

2654. Transport of 15-Hydroxy- (8Z, 11Z, 13E)-Eicosatrienoate, Active Transport
   H2O [cytosol] + ATP [cytosol] + 15-Hydroxy-(8Z,11Z,13E)-Eicosatrienoate [cytosol] => H+ [cytosol] + ADP [cytosol] + Orthophosphate [cytosol] + 15-Hydroxy-(8Z,11Z,13E)-Eicosatrienoate [extracellular space]
   Evidence: PMID 24653705, 9831619, 5555776, 23104810
   Note: Energy required for efflux of long chain fatty acids. We surmised that E. coli already possesses the ability to secrete FFA via native drug efflux pumps or other transport machinery and sought to identify the genes responsible in this study such that they could be overexpressed to allow improved production of FFA.

2655. Transport of 15-Hydroxy- (8Z, 11Z, 13E)-Eicosatrienoate, Active
   H2O [cytosol] + ATP [cytosol] + 15-Hydroxy-(8Z,11Z,13E)-Eicosatrienoate [extracellular space] => H+ [cytosol] + ADP [cytosol] + Orthophosphate [cytosol] + 15-Hydroxy-(8Z,11Z,13E)-Eicosatrienoate [cytosol]
   Genes: SLC27A1 or SLC27A2 or SLC27A3 or SLC27A4 or SLC27A5 or SLC27A6
   Evidence: PMID 16868315, 17901542, 17495600
   Note: fatty acid transport proteins mediate the uptake of long and very long chain fatty acids. These transport proteins are widely distributed and thought to possess fatty acid activating properties. May requires other proteins also.

2656. Transport of 15(S)-HEPE, Active Transport
   H2O [cytosol] + ATP [cytosol] + 15(S)-(15R)-15-Hydroxyeicosa-5Z,8Z,11Z,13E,17Z-Pentaenoate [cytosol] => H+ [cytosol] + ADP [cytosol] + Orthophosphate [cytosol] + 15(S)-(15R)-15-Hydroxyeicosa-5Z,8Z,11Z,13E,17Z-Pentaenoate [extracellular space]
   Evidence: PMID 24653705, 9831619, 5555776, 23104810
   Note: Energy required for efflux of long chain fatty acids. We surmised that E. coli already possesses the ability to secrete FFA via native drug efflux pumps or other transport machinery and sought to identify the genes responsible in this study such that they could be overexpressed to allow improved production of FFA.

2657. Transport of 15(S)-HEPE, Diffusion
   15(S)-(15R)-15-Hydroxyeicosa-5Z,8Z,11Z,13E,17Z-Pentaenoate [extracellular space] => 15(S)-(15R)-15-Hydroxyeicosa-5Z,8Z,11Z,13E,17Z-Pentaenoate [cytosol]
   Evidence: PMID 17494091, 17164132, 8593700

2658. Transport of 14, 15-DIHETE, Active Transport
   H2O [cytosol] + ATP [cytosol] + 14,15-Dihete [cytosol] => H+ [cytosol] + ADP [cytosol] + Orthophosphate [cytosol] + 14,15-Dihete [extracellular space]
   Evidence: PMID 24653705, 9831619, 5555776, 23104810
   Note: Energy required for efflux of long chain fatty acids. We surmised that E. coli already possesses the ability to secrete FFA via native drug efflux pumps or other transport machinery and sought to identify the genes responsible in this study such that they could be overexpressed to allow improved production of FFA.

2659. Transport of 14, 15-DIHETE, Diffusion
   14,15-Dihete [extracellular space] => 14,15-Dihete [cytosol]
   Evidence: PMID 17494091, 17164132, 8593700

2660. Secretion of P-Cresol Sulfate
   P-Cresol Sulfate [cytosol] => P-Cresol Sulfate [extracellular space]
   Evidence: PMID 21343587
   Note: AH: p-cresol sulfate produced in the liver is secreted into the blood and circulated.

2661. Uptake of P-Cresol Sulfate
   P-Cresol Sulfate [extracellular space] => P-Cresol Sulfate [cytosol]
   Evidence: PMID 21343587
   Note: AH: p-cresol sulfate circulating in blood is transported in the kidney, where it causes uraemic toxicity.

2662. 3-Hydroxycinnamic Acid Uptake
   3-Hydroxycinnamic Acid [extracellular space] => 3-Hydroxycinnamic Acid [cytosol]
   Evidence: PMID 12904817
   Note: AH: 3-hydroxycinnamic acid (coumaric acid) produced by gut bacteria is absorbed in the gut and excrted in urine.

2663. 3-Hydroxycinanmic Acid Secretion
   3-Hydroxycinnamic Acid [cytosol] => 3-Hydroxycinnamic Acid [extracellular space]
   Evidence: PMID 12904817
   Note: AH: 3-hydroxycinnamic acid (coumaric acid) produced by gut bacteria is absorbed in the gut and excreted in urine.

2664. 3-Hydroxyphenylpropionic Acid Uptake
   3-Hydroxyphenylpropionic Acid (3-Hppa) [extracellular space] => 3-Hydroxyphenylpropionic Acid (3-Hppa) [cytosol]
   Evidence: PMID 12904817, 12663291
   Note: AH: 3-hydroxyphenylpropionic acid (3-HPPA) produced by gut bacteria is absorbed in the gut and excreted in urine.